IL1B
Type: protein
Organism: Homo sapiens
Identifier: P01584
Protein name: Interleukin-1 beta

Curated causal relations that act on it:
- A9/b1 integrin (complex: ITGB1, ITGA9) increases the expression of IL1B (indirect).
  Evidence (PMID 24241034; Homo sapiens): Importantly, autocrine and paracrine interactions of α9β1 integrin and tenascin-C induced the expression of MMPs and IL-6 in synovial fibroblasts, as well as TNF-α and IL-1β in synovial macrophages.
- M1_polarization (phenotype) up-regulates IL1B (indirect).
  Evidence (PMID 32454942; Homo sapiens, macrophage): Macrophages and microglia show a high plasticity and have been arbitrarily classified into "M1" (proinflammatory) and "M2" (prorepair, anti-inflammatory) phenotypes depending on their activation state, although it is now widely accepted that this classification is hugely oversimplified, particularly for microglia, and only partially reflects the real situation. According to the M1/M2 model, M1 polarized cells are characterized by the release of proinflammatory mediators, such as TNF, IL-1β, and IFNγ
- UVB radiation (stimulus) up-regulates IL1B (indirect).
  Evidence (PMID 9767234; Homo sapiens): UVB can stimulate the synthesis of IL-1, TNF-a and ET-1, and other cytokines by keratinocytes.
- Caspase 1 complex (complex: CASP1) up-regulates the activity of IL1B by cleavage at Asp27 (DDLFFEAdGPKQMKC), Asp116 (DNEAYVHdAPVRSLN).
  Evidence (PMID 1919001; in vitro): IL-1 converting enzyme (ICE) specifically cleaves the human IL-1 beta precursor at two sequence-related sites: Asp27-Gly28 (site 1) and Asp116-Ala117 (site 2). Cleavage at Asp116-Ala117 results in the generation of mature, biologically active IL-1 beta.
- ANXA1 (Annexin A1) increases the expression of IL1B by transcriptional regulation (indirect).
  Evidence (PMID 27426034; Mus musculus): Our study demonstrates that ANXA1 can be phosphorylated by PKC and is subsequently translocated to the nucleus of BV-2 microglial cells after OGD/R, resulting in the induction of pro-inflammatory cytokines. we set out to examine the relationship between the different subcellular distributions of ANXA1 and the upregulation of inflammatory cytokines. When BV-2 microglial cells were transfected with ANXA1-S27A constructs following by OGD/R treatment, the pro-inflammatory cytokines, IL-1β, IL-6, and TNF-α, were found to be expressed at lower levels than those of control groups
- HIF1A (Hypoxia-inducible factor 1-alpha) increases the expression of IL1B by transcriptional regulation.
  Evidence (PMID 25750431; Mus musculus): The results of this study show that the absence of HIFs in MPs has no impact on the resolution of inflammation in two sterile models of skeletal muscle regeneration
  Evidence (PMID 17548584; Mus musculus): The loss of macrophage expression of HIF-1 led to significant decreases in the production of TNF-a, IL-1a, IL-1b, and IL-12
  Evidence (PMID 24352507; Mus musculus, macrophage): We finally confirmed that in the absence of HIF-1α there was a significant reduction at the protein level in pro-caspase-1, activated caspase-1, pro-IL-1β, and ultimately active IL-1β (Fig. 4g and h). These data show that adenosine induced up-regulation of IL-1β is dependent on a CREB/HIF-1α pathway which is distinct from the NF-kB pathway used for initial production of IL-1β in response to LPS.
- IRF5 (Interferon regulatory factor 5) up-regulates IL1B by transcriptional regulation (indirect).
  Evidence (PMID 26315890; Mus musculus): IL-1b was present in the sera of wild-type mice but was not detected in the sera of IRF5-/- mice
  Evidence (PMID 21240265; Homo sapiens, macrophage): Among the genes with differences in expression in the M1 and M2 subsets are those regulated by IRF5, including IL12A, IL12B, IL23A, IL1B, TNF, CCL3(encoding MIP-1α), RANTES, CD1A, CD40, CD86 and CCR7
- NfKb-p65/p50 (complex: NFKB1, RELA) increases the expression of IL1B by transcriptional regulation (indirect).
  Evidence (PMID 20219869; Homo sapiens, skeletal muscle): Once in the nucleus, NF-kB can induce the transcription of iNOS, TNF-alpha, and IL-1, which may then promote further NF-kB activation, as well as elevate the expression of other inflammatory mediators such as CCL2 and IL-6.
- NfKb-p65/p50 (complex: NFKB1, RELA) up-regulates the quantity of IL1B by transcriptional regulation.
  Evidence (PMID 8021507; Homo sapiens, U-937 cell): In these studies, we show that NF-kappa B induces transcription from the human pro-IL-1 beta (IL-1 beta) gene.
- RELA (Transcription factor p65) increases the expression of IL1B by transcriptional regulation.
  Evidence (PMID 20975042; Homo sapiens): In addition, we show that the transcription of IL1B depends on a positively acting p65/c-Rel/ikbb complex
- TFEB (Transcription factor EB) increases the expression of IL1B by transcriptional regulation (indirect).
  Evidence (PMID 32978159): Up-regulated proteins belonged to classes related to protein catabolism, including lysosomal and autophagic proteins (ATP6V1H, CAT, CTSB, CTSC, CTSL, CTSZ, LANCL2, GNS, and PLIN2), endosome/multivesicular body proteins (AP1G1, CHMP1B, CHMP2B, EEA1, RAB7A, and VPS35), Golgi proteins (COPB1 and GALNT5), and the proteasome (PSMA1-5, PSMB2-6, PSMC2-5, PSMD2, PMSD11, and PMSD14)
- Phagocytosis (phenotype) down-regulates the quantity of IL1B (indirect).
  Evidence (PMID 22933625; macrophage): Furthermore, phagocytosis of apoptotic neutrophils by M1 macrophages increased production of the Th2 cytokine TGFβ by the macrophages, while reducing expression of the Th1 cytokines IL-1β and TNF-α, reflecting a shift toward an M2 phenotype
- MFGE8 (Lactadherin) represses the expression of IL1B by transcriptional regulation (indirect).
  Evidence (PMID 23454767; Mus musculus): We show that MFGE8 is an endogenous inhibitor of inflammasome-induced IL-1β production. MFGE8 inhibited necrotic cell–induced and ATP-dependent IL-1β production by macrophages through mediation of integrin β3 and P2X7 receptor interactions in primed cells. In conclusion, we demonstrated that MFGE8 regulates innate immunity through inhibition of inflammasome-induced IL-1β production.
- RELA (Transcription factor p65) down-regulates the activity of IL1B by transcriptional regulation.
  Evidence (PMID 23667107; Mus musculus, macrophage): Early Inhibition of IL-1 beta Expression by IFN-gamma Is Mediated by Impaired Binding of NF-kappa B to the IL-1 beta Promoter but Is Independent of Nitric Oxide We report that IFN-γ suppressed bacterial RNA and LPS induced IL-1β transcription in primary murine macrophages